C1x-C8x:*-*:C1x+C1z-C8x+C8y; C1x-C8x:*-*:C1x+C5x-C8x+C8y; C1z-C8y:C4a-*:C1x+C1y+C2y-C8x+C1y+C8y; C5x-C8y:*-*:C1x+C2x+O5x-C8x+C8x+O1a
KEGG reaction class RC02649 (atom-type changes at the reaction centre, the different atoms and the matched atoms)

## Substrate-product pairs
* Estrone / 19-Oxoandrost-4-ene-3,17-dione
* Estradiol-17beta / 19-Oxotestosterone

## Reactions
* 19-Oxoandrost-4-ene-3,17-dione + Oxygen + [Reduced NADPH---hemoprotein reductase] <=> Estrone + Formate + [Oxidized NADPH---hemoprotein reductase] + H2O (R02351)
* 19-Oxotestosterone + Oxygen + [Reduced NADPH---hemoprotein reductase] <=> Estradiol-17beta + Formate + [Oxidized NADPH---hemoprotein reductase] + H2O (R03087)

## Pathways
* Steroid hormone biosynthesis (rn00140)
* Metabolic pathways (rn01100)

## Orthologs
* aromatase [EC:1.14.14.14] (K07434)
